Pathway figure: Beta-arr is a potential therapeutic target for various diseases
Paper: You're Not under Arrest: Worry-free with β-arrestin. Jubert Marquez, et al. Korean Circ J. 2018 Apr;48(4):325-328. PMC5889982, Figure 1
Possible Homo sapiens genes, matched automatically to the figure's text: EGFR, CXCR4, CXCL12, MTOR, MLST8, GSK3B, CTNNB1

Caption: β-arr is a potential therapeutic target for various diseases. (A) β-arr signaling in cancer cells. When a peptide such a obestatin binds to a receptor, phosphorylation of GPCR occurs leading to the attraction of β-arr. β-arr is then translocated which allows for its association with Src. The β-arr/Src interaction results in EGFR transactivation and Akt signaling. (B) β-arr signaling in mature cardiac cells. Catecholamines (e.g., epinephrine) can elicit a reaction through G-protein signaling or through β-arr2-mediated signaling which leads to improved cardiac response and contractility. Wound-healing associated inflammation also occurs via NF-κB pathway as activated by β-arr2, which are essential to preservation of cardiac function post-MI. (C) β-arr signaling in cancer stem cells. When CXCL12 binds to CXCR7, β-arr pathway is activated through GRK to internalize CXCR7 resulting in CXCL12 scavenging. It can also signal PLC to activate ERK 1/2 which leads to cell survival in certain cancer cells (for example, glioblastoma). (D) β-arr signaling in metoprolol-mediated cardiac fibrosis. Cardiac fibrosis induced by metoprolol via GRK5/β-arr2 is fairly miniscule compared to the fibrosis caused by heart failure. In addition, β-blocking capacity by metoprolol induces a positive action that can overshadow the fibrosis induced. (E) Possible β-arr signaling in cardiac progenitor cells. β-arr2 can affect expression of β-catenin via PI3K/GSK-3β signaling, resulting in cell survival brought about by regulation of cell mobility and tube formation. An alternative pathway can trigger β-arr-dependent ERK signaling via ERK 1/2.AC = adenylyl cyclase; Akt = protein kinase B; ATP = adenosine triphosphate; cAMP = cyclic adenosine monophosphate; COL1 = collagen 1; c-Src = proto-oncogene tyrosine-protein kinase Src; CXCL12 = C-X-C motif chemokine ligand 12; CXCR4 = C-X-C chemokine receptor type 4; CXCR7 = C-X-C chemokine receptor type 7; EGFR = epithelial growth factor receptor; ERK = extracellular signal-regulated kinase; GPCR = G-protein-coupled receptor; GRK = G protein-coupled receptor kinase; GSK-3β = glycogen synthase kinase-3β; Iκβα = nuclear factor κB inhibitor of nuclear factor κB; MEK = mitogen-activated protein kinase kinase; MI = myocardial infarction; mLST8 = mammalian lethal with SEC13 protein-8; mTOR = mechanistic target of rapamycin; NF-κB = nuclear factor-κB; p70s6k = 70 kDa ribosomal S6 kinase; PI3K = phosphoinositide 3-kinase; PKA = protein kinase A; PLC = phospholipase C; RAF = rapidly accelerated fibrosarcoma; Raptor = regulatory associated protein of mTOR; TGF = transforming growth factor; βAR = β-adrenergic receptor; β-arr = β-arrestin; β-catenin = β-catenin.
